Pathway figure: Graphlet adjacency  captures centrality of cancer driver genes in the FSAHF pathway
Paper: Graphlet eigencentralities capture novel central roles of genes in pathways. Sam F. L. Windels, et al. PLoS One. 2022;17(1):e0261676. PMC8789115, F5
Possible Homo sapiens genes, matched automatically to the figure's text: EP400, TP53, HIRA, H1-0, UBN1, HMGA2, HMGA1, RB1, CABIN1

Caption: Spring embedding of FSAHF based on normalised graphlet adjacency (left) and (right), where nodes represent non-cancer-related genes (red) and known cancer driver genes RB1 and TP53 (yellow), and edges represent weighted normalised graphlet adjacency (see legend). Graphlet G6 is indicated in translucent purple in the spring embedding based on G0, connecting genes RB1, TP53, HMGA2 and CABIN1. The subnetwork obtained by inducing these same nodes is also indicated in translucent purple in the spring embedding based on graphlet adjacency . Although only connected via HMGA2 when considering regular adjacency, TP53 and RB1 are directly connected to CABIN1 in the spring embedding based on graphlet adjacency , illustrating how graphlet adjacencies can capture functionally relevant indirect relationships between nodes.
